MNXR168081: reaction in the MetaNetX namespace

Reaction: (2E)-tetradecenoyl-[ACP] (MNXM1091257) + NADPH (MNXM738702) = tetradecanoyl-[ACP] (MNXM1091258) + NADP(+) (MNXM5)
Not balanced or not checked.
Compounds:
- (2E)-tetradecenoyl-[ACP] (MNXM1091257; rheaG:9647)
- NADPH (MNXM738702; chebi:57783), C21H26N7O17P3, charge -4, SMILES NC(=O)C1=CN([C@@H]2O[C@H](COP(=O)([O-])OP(=O)([O-])OC[C@H]3O[C@@H](N4C=NC5=C4N=CN=C5N)[C@H](OP(=O)([O-])[O-])[C@@H]3O)[C@@H](O)[C@H]2O)C=CC1
- tetradecanoyl-[ACP] (MNXM1091258; rheaG:9648)
- NADP(+) (MNXM5; chebi:58349), C21H25N7O17P3, charge -3, SMILES NC(=O)C1=CC=C[N+]([C@@H]2O[C@H](COP(=O)([O-])OP(=O)([O-])OC[C@H]3O[C@@H](N4C=NC5=C4N=CN=C5N)[C@H](OP(=O)([O-])[O-])[C@@H]3O)[C@@H](O)[C@H]2O)=C1

The same reaction in each source database:
- Rhea 41896: (2E)-tetradecenoyl-[ACP] + NADPH + H(+) = tetradecanoyl-[ACP] + NADP(+)
